Relations of Homo sapiens HSD3B1 in PathBank, through Pathway Commons
These relations were computed from reaction records, so a cited paper may support only one of the underlying steps.

HSD3B1 catalyses a step that follows the step catalysed by NDUFS2; NDUFS3; NDUFS7; NOS3; NQO1; XDH.
HSD3B1 catalyses a step that precedes the step catalysed by NDUFS2; NDUFS3; NDUFS7; NOS3; NQO1; XDH.